Pathway figure: DNA Sensing pathways by herpesvirus
Paper: Evasion of Intracellular DNA Sensing by Human Herpesviruses. Debipreeta Bhowmik, et al. Front Cell Infect Microbiol. 2021;11:647992. PMC8005619, F2
Candidate Homo sapiens genes, from OCR of the figure and alias matching: CGAS, AIM2, IL16, IL18, IRF3

Caption: Modulation of DNA Sensing pathways by herpesvirus. Multiple steps in the signaling pathway are targeted by herpesvirus encoded proteins. Red solid line indicates inhibition of a particular pathway by the respective herpesvirus protein.
